Compound: Benazolin
KEGG compound C18775

[Properties]
- Formula: C9H6ClNO3S
- Exact mass: 242.9757
- Mol weight: 243.6668

[Classification]
- Pesticides > Pesticides > Herbicides > Others

[Cross-references]
- CAS: 3813-05-6
- PubChem: 124489449
- ChEBI: 81951
